Automatic matches of the figure's words to Homo sapiens gene names (unchecked): SYK, SRC, RASA3, BTK, TEC, PDK1

Caption: Outside-in signaling through class I PI3Ks. Class I PI3Kβ is particularly important for thrombus stability, and is activated downstream of αIIbβ3 via a pathway involving the kinases Src, Syk, and Pyk2. This leads to phosphorylation of the E3-protein ubiquitin ligase c-Cbl, which associates with the p85 regulatory subunit of class I PI3K. Activated class I PI3Ks phosphorylate membrane PtdIns(4,5)P2 to form PtdIns(3,4,5)P3, which leads to the recruitment and/or activation of a range of PtdIns(3,4,5)P3-binding proteins. These include kinases such as BTK/Tec, PDK1, and AKT. PtdIns(3,4,5)P3 can also regulate a range of GAPs and GEFs for small GTPases, including RASA3, dedicator of cytokinesis (DOCK) proteins, and Cytohesin-family members. Syk may also associate directly with the β3-integrin C-terminal tail. Hashed lines represent phosphorylation events; yellow circles represent activating phosphorylation; orange circles represent inhibitory phosphorylation.
Paper: Integrin αIIbβ3 outside-in signaling. Tom N. Durrant, et al. Blood. 2017 Oct 5;130(14):1607-1619. PMC5672329, F3
Pathway figure: Outside-in signaling through class I PI3Ks
